Pathway: L-leucine biosynthesis
Organism: Salmonella typhi

Class: Amino-acid biosynthesis

Sub-pathway: L-leucine from 3-methyl-2-oxobutanoate
Step 1 of 4: 2-isopropylmalate synthase, gene leuA (STY0132), UniProt Q8Z9I0, EC 2.3.3.13
  3-methyl-2-oxobutanoate + acetyl-CoA + H2O = (2S)-2-isopropylmalate + CoA + H(+) [RHEA:21524]
  Cofactors: Mn(2+)
  Location: Cytoplasm
  Evidence for the pathway: by sequence model
Step 2 of 4: 3-isopropylmalate dehydratase large subunit, gene leuC (STY0130), UniProt Q8Z9I2, EC 4.2.1.33
  (2R,3S)-3-isopropylmalate = (2S)-2-isopropylmalate [RHEA:32287]
  Cofactors: [4Fe-4S] cluster
  Function: Catalyzes the isomerization between 2-isopropylmalate and 3-isopropylmalate, via the formation of 2-isopropylmaleate.
  Evidence for the pathway: by sequence model
Step 2 of 4: 3-isopropylmalate dehydratase small subunit, gene leuD (STY0129), UniProt Q8Z9I3, EC 4.2.1.33
  (2R,3S)-3-isopropylmalate = (2S)-2-isopropylmalate [RHEA:32287]
  Evidence for the pathway: by sequence model
Step 3 of 4: 3-isopropylmalate dehydrogenase, gene leuB (STY0131), UniProt Q8Z9I1, EC 1.1.1.85
  (2R,3S)-3-isopropylmalate + NAD(+) = 4-methyl-2-oxopentanoate + CO2 + NADH [RHEA:32271]
  Cofactors: Mg(2+), Mn(2+)
  Location: Cytoplasm
  Function: Catalyzes the oxidation of 3-carboxy-2-hydroxy-4-methylpentanoate (3-isopropylmalate) to 3-carboxy-4-methyl-2-oxopentanoate. The product decarboxylates to 4-methyl-2 oxopentanoate.
  Evidence for the pathway: by sequence model
Step 4 of 4: Branched-chain-amino-acid aminotransferase, gene ilvE (STY3654), UniProt P0A1A6, EC 2.6.1.42
  L-leucine + 2-oxoglutarate = 4-methyl-2-oxopentanoate + L-glutamate [RHEA:18321]
  L-isoleucine + 2-oxoglutarate = (S)-3-methyl-2-oxopentanoate + L-glutamate [RHEA:24801]
  L-valine + 2-oxoglutarate = 3-methyl-2-oxobutanoate + L-glutamate [RHEA:24813]
  Cofactors: pyridoxal 5'-phosphate
  Function: Acts on leucine, isoleucine and valine.
